panaxytriol
Rattus norvegicus, Comparative Toxicogenomics Database, MeSH C057682

Panaxytriol results in decreased expression of mRNA:
- Cyp3a2, Cyp3a23-3a1 (PMID 26424012)
